probable major facilitator superfamily (MFS) transporter probable MFS transporter (PA2835)

Organism: Pseudomonas aeruginosa PAO1
Location: Cytoplasmic Membrane
General function: transmembrane transport